MNXR131352: acetyl-CoA C-acyltransferase

Reaction: dodecanoyl-CoA (MNXM1092909) + Acetyldithio-CoA (MNXM162744) = 3-Oxotetradecanoyldithio-CoA (MNXM166252) + CoA (MNXM727276)
Not balanced or not checked.
EC numbers: 2.3.1.16 (acetyl-CoA C-acyltransferase)

The same reaction in each source database:
- SABIO-RK 12463: Lauroyl-CoA + Acetyldithio-CoA = Coenzyme A + 3-Oxotetradecanoyldithio-CoA
